COL10A1 (collagen, type X, alpha 1)
Signalling relations curated in SPIKE. Organism: Homo sapiens.

Interacts with: P4HB [PMID 10436013]